Regulator: PPME1
Type: protein
Organism: Homo sapiens
Identifier: Q9Y570
Protein name: Protein phosphatase methylesterase 1

Targets:
- PPME1 down-regulates the activity of PPP2CA by demethylation at Leu309. PMID 18394995
- PPME1 down-regulates the activity of PPP2CB by demethylation at Leu309. PMID 18394995